Organism: Escherichia coli K-12 MG1655
Location: Cell inner membrane; Multi-pass membrane protein
General function: Involved in transporter activity
Specific function: Part of the binding-protein-dependent transport system for D-xylose. Probably responsible for the translocation of the substrate across the membrane

## Metabolites
Adenosine triphosphate; ADP; D-Xylose; Hydrogen ion; Phosphate; Water

## Gene Ontology
Component: cell part; membrane
Function: transporter activity
Process: establishment of localization; transport

## References
PMID 9278503, PMID 15919996, PMID 16738553, PMID 8041620

Protein: Xylose transport system permease protein xylH (xylH, b3568, UniProt P0AGI4)